2-methylcitrate dehydratase (2-methyl-trans-aconitate forming)
Rhea reaction RHEA:26522

Enzyme classification: EC 4.2.1.117, 2-methylcitrate dehydratase (2-methyl-trans-aconitate forming)
Equation: (2S,3S)-2-methylcitrate = 2-methyl-trans-aconitate + H2O
Left side:
- (2S,3S)-2-methylcitrate [(2S,3S)-2-methylcitrate(3−)]: CHEBI:58853; formula C7H7O7, charge -3; SMILES C[C@H](C(=O)[O-])[C@@](O)(CC(=O)[O-])C(=O)[O-]
Right side:
- 2-methyl-trans-aconitate [(2E)-but-2-ene-1,2,3-tricarboxylate]: CHEBI:58915; formula C7H5O6, charge -3; SMILES C/C(C(=O)[O-])=C(/CC(=O)[O-])C(=O)[O-]
- H2O [water]: CHEBI:15377; formula H2O, charge 0; SMILES O
Reaction SMILES (left to right): C[C@H](C(=O)[O-])[C@@](O)(CC(=O)[O-])C(=O)[O-]>>C/C(C(=O)[O-])=C(/CC(=O)[O-])C(=O)[O-].[H]O[H]
Status: approved, chemically balanced.
Cross-references: MetaCyc RXN-8979

Enzymes curated in Swiss-Prot (1 proteins, 1 organisms):
- Shewanella oneidensis (strain ATCC 700550 / JCM 31522 / CIP 106686 / LMG 19005 / NCIMB 14063 / MR-1): acnD, 2-methylcitrate dehydratase (2-methyl-trans-aconitate forming) (Q8EJW3; experimental; PMID:14702315)

Literature: PMID:14702315
